SEED subsystem: Lysine biosynthesis AAA pathway 2

Subsystem: Lysine biosynthesis AAA pathway 2

This subsystem's description is:

For more information, please check out the description and the additional notes tabs, below

DiagramFunctional RolesSubsystem SpreadsheetAdditional NotesScenarios 

Oops! We thought there was a diagram here, but we can't find it. Sorry

Group Alias
Abbrev.Functional RoleReactionsScenario ReactionsGOLiterature
SubsetsColoring
collapsed
expanded


  
LysZAAAT*HACHCSHICDHLysXLysYLysJLysK
This SS was started by BenjaminS_UFL.

Notes copied from Lysine_biosynthesis_AAA_pathway:
Variant codes:
1= Complete pathway as in Thermus thermophilus
-1= Pathway not found, checked
0= Pathway still under inspection
2= Pathway possible, requires more investigation


Yeast:
LYS2: L-aminoadipate-semialdehyde dehydrogenase large subunit (EC 1.2.1.31)
A key step in fungal biosynthesis of lysine, enzymatic reduction of alpha-aminoadipate at C6 to the semialdehyde is catalyzed by holo-Lys2p, which is generated from apo-Lys2p by addition of phosphopantetheine by Lys5p

LYS5: L-aminoadipate-semialdehyde dehydrogenase small subunit (EC 1.2.1.31)
Converts inactive apo-form of Lys2p (alpha-aminoadipate semialdehyde reductase) into catalytically active holo-form by posttranslational addition of phosphopantetheine. (Has been called small subunit of alpha-aminoadipate reductase.)

LYS 9: Saccharopine dehydrogenase [NADP , L-glutamate-forming] (EC 1.5.1.10)
Seventh step in lysine biosynthesis pathway




ScenarioInput CompoundsOutput CompoundsPaint on MapStatus in 330779.3



Lysine biosynthesis (link to KEGG)